RHEA:86627: 6-hydroxynornicotine + O2 = 6-hydroxymyosmine + H2O2 + H(+)

Left side:
- 6-hydroxynornicotine [6-hydroxynornicotinium]: CHEBI:189657; formula C9H13N2O, charge 1; SMILES Oc1ccc(C2CCC[NH2+]2)cn1
- O2 [dioxygen]: CHEBI:15379; formula O2, charge 0; SMILES O=O
Right side:
- 6-hydroxymyosmine: CHEBI:189660; formula C9H10N2O, charge 0; SMILES Oc1ccc(C2=NCCC2)cn1
- H2O2 [hydrogen peroxide]: CHEBI:16240; formula H2O2, charge 0; SMILES OO
- H(+) [hydron]: CHEBI:15378; formula H, charge 1; SMILES [H+]
Reaction SMILES (left to right): OC1=NC=C(C2CCC[NH2+]2)C=C1.O=O>>OC1=NC=C(C2=NCCC2)C=C1.[H]OO[H].[H+]
Status: approved, chemically balanced.

Literature: PMID:40456463, PMID:26744768, PMID:27568381
